SynGO synapse annotation of Cacng2
GO-CAM causal activity model. Organism: Mus musculus.
Rationale: TARP γ-2 is one of four classical or type-I TARPs, of which only three are expressed in the hippocampus (γ-2, γ-3, γ-8). TARP γ-2 is multi-pass transmembrane protein which is concentrated in in the postsynaptic density (PSD) of Schaffer collateral/commissural (SSC) synapses in the adult mouse hippocampus (Figure 5C, D, J). TARP γ-2 is significantly enriched in the PSDs of axodendritic synapses of PV-positive interneurons (compared to PV-negative neurons). TARP γ-2 is also found in the PSDs in pyramidal cells, where TARP γ-2 is preferentially localized to perforated synapses over to non-perforated synapses. The distinct synaptic expression pattern of TARP γ-2 is similar to that of AMPA receptors at SSC synapses (Figure 1, 3-4). Antibodies used in this paper were validated by immunofluorescence labeling (Figure 7) and electron microscopy (Table 2-3) using KO mice for the corresponding TARP.. Experimental description: Animals. We used male C57BL/6 wild-type (WT) mice and knock-out (KO) mice defective in GluA1, GluA2, GluA3, or GluA4 (Yamasaki et al., 2011) and in TARP γ-2 (Yamazaki et al., 2010), TARP γ-3, or TARP γ-8 (Fukaya et al., 2006) at the adult stage (2-4 months of age). TARP γ-3-KO mice were produced using the C57BL/6N ES cell line RENKA (Mishina and Sakimura, 2007), as reported previously (Fukaya et al., 2006; Yamazaki et al., 2010). All animal experiments were performed in accordance with the guidelines laid down by the animal welfare committees of Hokkaido University. The numbers of mice examined for respective experiments were as follows: in situ hybridization (WT, 6); immunofluorescence (WT, 9; TARP γ-2-KO, 3; TARP γ-3-KO, 3; TARP γ-8-KO, 3); quantitative postembedding immunogold and conventional electron microscopy (WT, 3; TARP γ-2-KO, 3; TARP γ-3-KO, 3; TARP γ-8-KO, 3).

Annotated activities:
1. activity of Cacng2 [electron microscopy, immunodetection assay: PMID 27076426]
   occurs in: postsynaptic density membrane (part of Schaffer collateral - CA1 synapse) [PMID 27076426]

Gene products: Cacng2